GLRX2
Organism: Homo sapiens
Identifier: Q9NS18
Protein name: Glutaredoxin-2, mitochondrial

Regulation collected from pathway and interaction resources:
- MYC (Myc proto-oncogene protein) activates GLRX2 [SPIKE; PMID 17093053]
- AR (Androgen receptor) regulates transcription of GLRX2 [HTRIdb; PMID 20610535]

Intercellular roles and location: intracellular